NDRG1 (Homo sapiens): relations recorded in Comparative Toxicogenomics Database
Gene-to-gene relations here were derived automatically, often by joining two papers through a shared chemical. They need not mean that one gene acts on the other.

NDRG1 changes the state of CASP3 [PMID 28906492]; EIF2AK3 [PMID 24532803]; EIF2S1 [PMID 24532803]; ERBB2 [PMID 30137596]; MAP1LC3B [PMID 28906492]; PARP1 [PMID 28906492].
NDRG1 controls expression of CASP3 [PMID 24532803]; CASP4 [PMID 24532803]; PARP1 [PMID 24532803].
NDRG1 has its expression controlled by EGFR [PMID 31773452]; ERBB2 [PMID 31773452]; HIF1A [PMID 14645546, 15341671]; INS [PMID 28628672]; NAT10 [PMID 35877022]; NOG [PMID 27188386]; VHL [PMID 12767066].
NDRG1 has its state changed by OGA; SGK1 [PMID 15302935, 15461589, 16964243, 17220478, 18491316, 18669648 and 66 more].
NDRG1 is affected by (-)-epigallocatechin 3-gallate [PMID 22079256]; 17alpha-ethynylestradiol [PMID 20170705]; 17beta-estradiol [PMID 19619570, 25321415, 36828454]; 17beta-hydroxy-17-methylestra-4,9,11-trien-3-one [PMID 17220478]; 17beta-hydroxy-5alpha-androstan-3-one [PMID 29581250]; 2,2',4,4',5,5'-hexachlorobiphenyl [PMID 20638727]; 2,2',4,4'-Tetrabromodiphenyl ether [PMID 31675489]; 2,3,7,8-tetrachlorodibenzodioxine [PMID 18691609, 18796159, 19619570, 19770486, 20106945, 21632981]; 3,3',4,4'-tetrachlorobiphenyl [PMID 20638727]; 3,3',5,5'-tetrabromobisphenol A [PMID 31675489]; 3,4-dichloroaniline [PMID 24172598]; 3-Nitrobenzanthrone [PMID 34036453]; 3-isobutyl-1-methyl-7H-xanthine [PMID 28628672]; 4,4'-sulfonyldiphenol [PMID 27685785, 28628672]; 5-aza-2'-deoxycytidine [PMID 17908484, 23300844]; Archazolid B [PMID 25218289]; Arsenic Trioxide [PMID 15894607, 21575456]; BKM120 [PMID 36139627]; Bisphenol B [PMID 34186270]; CGP 52608 [PMID 28238834]; Copper [PMID 20971185]; Diallyl sulfide [PMID 17937621]; FR900359 [PMID 37730182]; FREE Fe [PMID 24532803]; Iron [PMID 24532803].
NDRG1 is affected by L-ascorbic acid [PMID 16288478]; Manganese [PMID 16386771]; N-oxalylglycine [PMID 35504338]; Resveratrol [PMID 17261084]; Rosiglitazone [PMID 20847119]; S-(1,2-dichlorovinyl)-L-cysteine [PMID 33725128]; Tiron [PMID 11006124]; Vanadium [PMID 16386771]; Zinc deficiency [PMID 18593933]; acrolein [PMID 32699268]; all-trans-retinoic acid [PMID 15894607, 16054129, 17218384, 21575456, 33167477]; allyl isothiocyanate [PMID 17937621]; alpha-pinene [PMID 32699268]; aristolochic acid A [PMID 33212167]; arsenite(3-) [PMID 31773452]; atrazine [PMID 22378314, 25929836]; azathioprine [PMID 22623647]; azoxystrobin [PMID 33512557]; beauvericin [PMID 32407736]; benzo[a]pyrene [PMID 19770486, 22228805, 22316170, 27901495]; benzo[a]pyrene diol epoxide I [PMID 19150397]; benzoates [PMID 29472718]; benzyl isothiocyanate [PMID 17937621]; bis(2-ethylhexyl) phthalate [PMID 19850644, 31163220]; bisphenol A [PMID 20170705, 25181051, 29275510, 30903817, 31675489, 32156529 and 3 more].
NDRG1 is affected by bleomycin A5 [PMID 21040473]; bortezomib [PMID 20977926]; butan-1-ol [PMID 29432896]; cadmium dichloride [PMID 25128767]; cadmium sulfate [PMID 12064557, 14676411, 16221973]; caffeine [PMID 35688186]; carbon monoxide [PMID 11006124]; chloropicrin [PMID 26352163]; chloroquine [PMID 28906492]; cisplatin [PMID 23300844, 33545341]; cobalt atom [PMID 15341671, 16386771]; cobalt dichloride [PMID 10646848, 10910041, 11006124, 16622835, 19320972, 19376846 and 4 more]; copper(II) sulfate [PMID 19549813]; coumarin [PMID 35688186]; cycloheximide [PMID 28906492]; cyclosporin A [PMID 20106945, 27989131]; cytarabine [PMID 21198554]; decabromodiphenyl ether [PMID 31675489]; deguelin [PMID 33512557]; desferrioxamine B [PMID 11006124, 24532803]; dexamethasone [PMID 28628672]; diallyl trisulfide [PMID 17937621]; diethyl maleate [PMID 33545341]; dioxygen [PMID 10646848, 10910041, 11006124, 12426141, 12767066, 15341671 and 6 more]; diuron [PMID 24172598].
NDRG1 is affected by dorsomorphin [PMID 27188386]; enniatin [PMID 32407736]; enzyme inhibitor [PMID 23301498]; ethanol [PMID 23378141, 29432896]; ethylparaben [PMID 37690743]; folic acid [PMID 23378141]; formaldehyde [PMID 35504338]; hydrogen peroxide [PMID 20044591, 26339600]; indometacin [PMID 28628672]; iron dichloride [PMID 35984750]; isobutanol [PMID 29432896]; menadione [PMID 20044591]; methylarsonous acid [PMID 23487506]; nickel atom [PMID 15341671, 16386771, 18922574]; nickel dichloride [PMID 10646848, 10910041, 12426141, 12729255, 12767066, 14729612 and 3 more]; nickel subsulfide [PMID 12729255]; nickel sulfate [PMID 16288478, 17382205]; niclosamide [PMID 36318118]; nitric oxide [PMID 21976667]; octadecanoic acid [PMID 32347412]; ozone [PMID 32699268]; paracetamol [PMID 11264010, 21420995, 29067470]; perfluorooctanoic acid [PMID 22609092]; pesticide [PMID 30248838]; phenethyl isothiocyanate [PMID 17937621].
NDRG1 is affected by phenobarbital [PMID 19159669, 23091169]; phenylmercury acetate [PMID 26272509, 27188386]; picoxystrobin [PMID 33512557]; pioglitazone [PMID 20847119]; potassium chromate [PMID 22079256]; potassium dichromate [PMID 23718831]; progesterone [PMID 21795739]; quercetin [PMID 19729006]; quinolin-8-ol [PMID 21632981]; resorcinol [PMID 22623647]; rigosertib [PMID 22351695]; rotenone [PMID 33512557]; silicon dioxide [PMID 25895662]; sodium arsenite [PMID 25199682, 30137596, 34032870]; sotorasib [PMID 36139627]; sulforaphane [PMID 17937621]; sulindac [PMID 16273229]; sunitinib [PMID 31533062]; temozolomide [PMID 31758290]; tert-butyl hydroperoxide [PMID 20847119]; tetrathiomolybdate(2-) [PMID 37290678]; thapsigargin [PMID 29453283]; thimerosal [PMID 27188386]; trametinib [PMID 36139627]; troglitazone [PMID 19140230, 20847119].
NDRG1 is affected by tunicamycin [PMID 29453283]; urethane [PMID 28818685]; valproic acid [PMID 19101580, 28001369, 29154799]; vandetanib [PMID 16052530]; volatile organic compound [PMID 32699268]; vorinostat [PMID 27188386]; zearalenone [PMID 36828454]; zinc dichloride [PMID 22202117].
NDRG1 is in a complex with ACSL3; ACTB; AP1M2; AP2M1; ATP1A1; CANX; CLTC; CNDP2; COPB2; CTNNB1; DARS1; DDX1; DDX5; DLST; EEF1G; EEF2; EIF2S3; EIF3E; EWSR1; FASN; HNRNPF; HNRNPH1; HNRNPU; HSD17B4; HSP90AA1.
NDRG1 is in a complex with HSPA5; ILF3; KIF5B; LDHA; MAOA; MME; NCL; PABPC1; PKM; PPP2R2A; PSMC2; PSMD2; RORA; RPL24; RPL3; RPL4; RPN2; RPS16; RPS20; RPS26; RPS3; RPS6; RPS8; RPS9; RUVBL2.
NDRG1 is in a complex with SEC23A; SHMT2; SLC25A6; TARS1; TLE3; UPF1; VCP; XRCC6.